Compound: Chrysanthemal
KEGG compound C23143
Also called: trans-Chrysanthemal; (1R,3R)-Chrysanthemal

Pathways
* alpha-Linolenic acid metabolism (map00592)
* Biosynthesis of secondary metabolites (map01110)
